Organism: Pseudomonas fluorescens (strain SBW25)

Sub-pathway: UMP from uracil
Step 1 of 1: Uracil phosphoribosyltransferase, gene upp (PFLU_0899), UniProt C3KAJ8, EC 2.4.2.9
  UMP + diphosphate = 5-phospho-alpha-D-ribose 1-diphosphate + uracil [RHEA:13017]
  Cofactors: Mg(2+)
  Regulation: Allosterically activated by GTP.
  Evidence for the pathway: by sequence model

Pathway: UMP biosynthesis via salvage pathway (pyrimidine metabolism) in Pseudomonas fluorescens (strain SBW25).
